# Disrupted in schizophrenia 1 protein (gene DISC1, UniProt Q9NRI5, HMDBP14447)

Organism: Homo sapiens
Specific function: Involved in the regulation of multiple aspects of embryonic and adult neurogenesis (PubMed:19502360, PubMed:19303846). Required for neural progenitor proliferation in the ventrical/subventrical zone during embryonic brain development and in the adult dentate gyrus of the hippocampus (By similarity). Participates in the Wnt-mediated neural progenitor proliferation as a positive regulator by modulating GSK3B activity and CTNNB1 abundance (PubMed:19303846). Plays a role as a modulator of the AKT-mTOR signaling pathway controlling the tempo of the process of newborn neurons integration during adult neurogenesis, including neuron positioning, dendritic development and synapse formation (By similarity). Inhibits the activation of AKT-mTOR signaling upon interaction with CCDC88A (By similarity). Regulates the migration of early-born granule cell precursors toward the dentate gyrus during the hippocampal development (PubMed:19502360). Inhibits ATF4 transcription factor activity in neurons by disrupting ATF4 dimerization and DNA-binding (By similarity). Plays a role, together with PCNT, in the microtubule network formation (PubMed:18955030).

## Associated metabolites
Tempo

## Gene Ontology
Biological process: microtubule cytoskeleton organization; response to electrical stimulus; TOR signaling; positive regulation of cell-matrix adhesion; regulation of neuron projection development; positive regulation of axon extension; positive regulation of neuroblast proliferation; positive regulation of neuron projection development; positive regulation of protein ubiquitination involved in ubiquitin-dependent protein catabolic process; cilium morphogenesis; positive regulation of Wnt receptor signaling pathway; cell proliferation in forebrain; mitochondrial calcium ion homeostasis; non-motile cilium assembly; protein localization to centrosome; canonical Wnt receptor signaling pathway; neuron migration; pyramidal neuron migration; negative regulation of protein binding; regulation of synapse maturation; regulation of dendritic spine development; regulation of synaptic transmission, glutamatergic
Cellular component: central region of growth cone; kinesin complex; dynein complex; ciliary base; ciliary basal body; centrosome; cytosol; endoplasmic reticulum; mitochondrion; nucleus; perinuclear region of cytoplasm; cell body; intermediate filament cytoskeleton; microtubule; synaptic vesicle; postsynaptic density
Molecular function: protein-containing complex binding; molecular adaptor activity; kinesin binding

## References
PMID 16710414, PMID 9455484, PMID 14962739, PMID 10814723, PMID 12573262, PMID 19805229, PMID 11468279, PMID 14532331, PMID 12506198, PMID 15386212, PMID 15797709, PMID 15939883, PMID 16510495, PMID 17389905, PMID 18955030, PMID 19502360, PMID 19303846, PMID 28727686